MNXR182871: Fatty acid,reduced-flavoprotein:oxygen oxidoreductase (omega-hydroxylating)

Reaction: glycolate (MNXM222) + Oxidized flavoprotein (MNXM729105) + H2O (WATER) = Reduced flavoprotein (MNXM728241) + O2 (MNXM735438) + Fatty acid (MNXM739622)
Not balanced or not checked.

The same reaction in each source database:
- ModelSEED rxn39290 (Fatty acid,reduced-flavoprotein:oxygen oxidoreductase (omega-hydroxylating)): O2 + Reduced flavoprotein + Fatty acid = H2O + Oxidized flavoprotein + omega-Hydroxy fatty acid
